A human network variation map (an asterisk marks a variant)

Members
* IL2 family to Jak-STAT signaling pathway (N01554): (IL2,IL4,IL7,IL9,IL15,IL21,TSLP) -> ((IL2RG+IL2RB+(IL2RA,IL15RA),(IL2RG+(IL4R,IL7R,IL9R,IL21R),(IL7R+CRLF2)) -> (JAK1+JAK3) -> (STAT1,STAT3,STAT5,STAT6)
* HTLV-1 p12 to Jak-STAT signaling pathway (N00491): P12 -> IL2RB/G -> JAK1/3 -> STAT5 => IL2
* EBV LMP1 to Jak-STAT signaling pathway (N00486): LMP1 -> JAK3 -> (STAT3+STAT1)
* IL3 family to Jak-STAT signaling pathway (N01804): (IL3/5,CSF2) -> (IL3RA,IL5RA,CSF2RA/B) -> JAK2 -> STAT5
* IL6 family to Jak-STAT signaling pathway (N01556): (IL6,IL11,IL13,IL27,IL31,OSM,LIF,CNTF,CTF1,CLCF1) -> ((IL6ST+(IL6R,IL11RA,IL27RA,OSMR,LIFR,CNTFR)),(IL4R+IL13RA),(IL31RA+OSMR)) -> (JAK1+JAK2+TYK2) -> (STAT1,STAT3,STAT6)
* KSHV vIL-6 to Jak-STAT signaling pathway (N00181): vIL6 -> IL6ST -> JAK2 -> STAT3
* HBV HBx to Jak-STAT signaling pathway (N00548): X -> STAT3
* IL10 family to Jak-STAT signaling pathway (N00415): (IL10,IL19,IL20,IL22,IL24,IL26) -> ((IL10RB+(IL10RA,IL20RA,IL22RA1)) -> (JAK1+TYK2) -> STAT3
* HCMV vIL10 to IL10-JAK-STAT signaling pathway (N00416): vIL10 -> IL10R -> JAK1 -> STAT3
* IL12/23 to Jak-STAT signaling pathway (N01557): (IL12,IL23A) -> ((IL12RB1+IL12RB2),(IL12RB1+IL23R)) -> (JAK2+TYK2) -> (STAT3,STAT4)
* Hormone-like-cytokine to Jak-STAT signaling pathway (N01555): (EPO,GH,PRL,THPO,CSF3,LEP) -> (EPOR,GHR,PRLR,MPL,CSF3R,LEPR) -> JAK2 -> (STAT5A,STAT5B,STAT3)
* Type I interferon to Jak-STAT signaling pathway (N01558): (IFNA,IFNB1,IFNW1,IFNK,IFNE) -> (IFNAR1+IFNAR2) -> (JAK1+TYK2) -> (STAT1+STAT2) == IRF9
* Regulation of type I interferon to Jak-STAT signaling pathway, USP18 (N01560): USP18 -| (IFNAR2,STAT2)
* Type II interferon to Jak-STAT signaling pathway (N01559): IFNG -> (IFNGR1,IFNGR2) -> (JAK1+JAK2) -> (STAT1,STAT3) => (IL27,IFNA,IFNG)

This map is JAK-STAT signaling.
KEGG network variation map nt06518, Homo sapiens
Category: Pathway view; Signal transduction

Cross-references
* PATH: hsa04630
